Selenoamino acid metabolism in an organism that the file does not name
Subsystem of OptFlux repository model iVW583, a genome-scale metabolic model of an organism that the file does not name. It holds 1 reaction and 1 gene.

- ATP + SEL <=> AMP + PI + SELP in the cytoplasm. selenide, water dikinase (EC 2.7.9.3), encoded by Contig1439.orf5.